# HexR regulon

Organism: Pseudomonas fluorescens Pf-5
Source: RegPrecise 3
Regulator type: Transcription factor
Regulation mode: repressor (activator)
Size: 9 genes in 4 operons
Method: comparative genomics reconstruction; positions are relative to the first gene's start codon

Regulated operons:
Operon edd-glk-gltR-gltS
  Sites: TTGTTGT-(7)-ACAAGAT at -201 (score 7.5); ATtTTGT-(7)-ACAACga at -138 (score 7)
  edd (PFL_4622): Phosphogluconate dehydratase (EC 4.2.1.12)
  glk (PFL_4621): Glucokinase (EC 2.7.1.2)
  gltR (PFL_4620): DNA-binding response regulator GltR, controls specific porins for the entry of glucose
  gltS (PFL_4619): Integral membrane sensor signal transduction histidine kinase (EC 2.7.13.3), glucose catabolism cluster
Operon gapA
  Sites: TCGTTGT-(7)-ACAAAAT at -105 (score 7); ATCTTGT-(7)-ACAACAA at -43 (score 7.5)
  gapA (PFL_4623): NAD-dependent glyceraldehyde-3-phosphate dehydrogenase (EC 1.2.1.12)
Operon hexR
  Site: ATGTAGT-(7)-ACAACAT at -239 (score 7.8)
  hexR (PFL_4611): Central carbohydrate metabolism transcription regulator HexR, RpiR family
Operon zwf-pgl-eda
  Site: ATGTTGT-(7)-ACTACAT at -85 (score 7.8)
  zwf (PFL_4610): Glucose-6-phosphate 1-dehydrogenase (EC 1.1.1.49)
  pgl (PFL_4609): 6-phosphogluconolactonase (EC 3.1.1.31), eukaryotic type
  eda (PFL_4608): 4-Hydroxy-2-oxoglutarate aldolase (EC 4.1.3.16) / 2-dehydro-3-deoxyphosphogluconate aldolase (EC 4.1.2.14)

Biological process: Central carbohydrate metabolism
Effector: 2-keto-3-deoxy-6-phosphogluconate
Regulator family: RpiR
Regulator locus tag: PFL_4611
Regulog: HexR - Pseudomonadaceae
